3-Hydroxybutyric Acid
Mus musculus, Comparative Toxicogenomics Database, MeSH D020155

3-Hydroxybutyric Acid results in decreased activity of protein:
- Ffar3 (PMID 35509122)

Interactions in context:
- 3-Hydroxybutyric Acid affects the reaction [ZFP36 protein affects the reaction [1-Methyl-4-phenylpyridinium results in increased expression of ACSL4 protein]] (PMID 36435477)
- 3-Hydroxybutyric Acid inhibits the reaction [1-Methyl-4-phenyl-1,2,3,6-tetrahydropyridine results in increased expression of ACSL4 protein] (PMID 36435477)
- 3-Hydroxybutyric Acid inhibits the reaction [1-Methyl-4-phenylpyridinium results in increased expression of ACSL4 protein] (PMID 36435477)
- 3-Hydroxybutyric Acid promotes the reaction [[lipopolysaccharide, E coli O55-B5 co-treated with Galactosamine] results in increased expression of CASP3 protein] (PMID 31332890)
- 3-Hydroxybutyric Acid promotes the reaction [[lipopolysaccharide, E coli O55-B5 co-treated with Galactosamine] results in increased expression of CASP8 protein] (PMID 31332890)
- 3-Hydroxybutyric Acid promotes the reaction [[lipopolysaccharide, E coli O55-B5 co-treated with Galactosamine] results in increased expression of CASP9 protein] (PMID 31332890)
- [[CYP3A11 protein co-treated with CYP3A16 protein co-treated with CYP3A25 protein co-treated with CYP3A41A protein co-treated with CYP3A44 protein co-treated with CYP3A57 protein co-treated with CYP3A59 protein] affects the susceptibility to Dietary Fats] which affects the abundance of 3-Hydroxybutyric Acid (PMID 29738703)
- Dietary Fats inhibits the reaction [ERCC6 gene mutant form results in decreased abundance of 3-Hydroxybutyric Acid] (PMID 25440059)
- ERCC6 gene mutant form results in decreased abundance of 3-Hydroxybutyric Acid (PMID 25440059)
- 3-Hydroxybutyric Acid inhibits the reaction [3-(indol-3-yl)propionic acid results in increased activity of FFAR3 protein] (PMID 35509122)
- 3-Hydroxybutyric Acid affects the reaction [ZFP36 protein affects the reaction [1-Methyl-4-phenylpyridinium results in decreased expression of FTH1 protein]] (PMID 36435477)
- 3-Hydroxybutyric Acid inhibits the reaction [1-Methyl-4-phenyl-1,2,3,6-tetrahydropyridine results in decreased expression of FTH1 protein] (PMID 36435477)
- 3-Hydroxybutyric Acid inhibits the reaction [1-Methyl-4-phenylpyridinium results in decreased expression of FTH1 protein] (PMID 36435477)
- 3-Hydroxybutyric Acid promotes the reaction [[lipopolysaccharide, E coli O55-B5 co-treated with Galactosamine] results in increased expression of GPT protein] (PMID 31332890)
- 3-Hydroxybutyric Acid affects the reaction [ZFP36 protein affects the reaction [1-Methyl-4-phenylpyridinium results in decreased expression of GPX4 protein]] (PMID 36435477)
- 3-Hydroxybutyric Acid inhibits the reaction [1-Methyl-4-phenyl-1,2,3,6-tetrahydropyridine results in decreased expression of GPX4 protein] (PMID 36435477)
- 3-Hydroxybutyric Acid inhibits the reaction [1-Methyl-4-phenylpyridinium results in decreased expression of GPX4 protein] (PMID 36435477)
- 3-Hydroxybutyric Acid inhibits the reaction [3-(indol-3-yl)propionic acid results in increased secretion of IL25 protein] (PMID 35509122)
- 3-Hydroxybutyric Acid promotes the reaction [[lipopolysaccharide, E coli O55-B5 co-treated with Galactosamine] results in increased expression of IL6 protein] (PMID 31332890)
- [NFE2L2 protein mutant form co-treated with Streptozocin] results in increased abundance of 3-Hydroxybutyric Acid (PMID 20086057)
- 3-Hydroxybutyric Acid affects the reaction [ZFP36 protein affects the reaction [1-Methyl-4-phenylpyridinium results in increased expression of SNCA protein]] (PMID 36435477)
- 3-Hydroxybutyric Acid inhibits the reaction [1-Methyl-4-phenyl-1,2,3,6-tetrahydropyridine results in increased expression of SNCA protein] (PMID 36435477)
- 3-Hydroxybutyric Acid inhibits the reaction [1-Methyl-4-phenylpyridinium results in increased expression of SNCA protein] (PMID 36435477)
- 3-Hydroxybutyric Acid affects the reaction [ZFP36 protein affects the reaction [1-Methyl-4-phenylpyridinium results in decreased expression of TH protein]] (PMID 36435477)
- 3-Hydroxybutyric Acid inhibits the reaction [1-Methyl-4-phenyl-1,2,3,6-tetrahydropyridine results in decreased expression of TH protein] (PMID 36435477)
- 3-Hydroxybutyric Acid inhibits the reaction [1-Methyl-4-phenylpyridinium results in decreased expression of TH protein] (PMID 36435477)
- 3-Hydroxybutyric Acid promotes the reaction [[lipopolysaccharide, E coli O55-B5 co-treated with Galactosamine] results in increased expression of TNF protein] (PMID 31332890)
- 3-Hydroxybutyric Acid inhibits the reaction [1-Methyl-4-phenylpyridinium results in decreased expression of ZFP36 mRNA] (PMID 36435477)
- 3-Hydroxybutyric Acid inhibits the reaction [1-Methyl-4-phenylpyridinium results in decreased expression of ZFP36 protein] (PMID 36435477)

Effects on cell and tissue processes:
- 3-Hydroxybutyric Acid promotes the reaction [[lipopolysaccharide, E coli O55-B5 co-treated with Galactosamine] results in increased apoptotic process], in Liver, Hepatocytes (PMID 31332890)
- [decabromodiphenyl ethane affects butyrate metabolic process] which results in increased abundance of 3-Hydroxybutyric Acid, in Liver (PMID 35817173)
- [Diquat affects butyrate metabolic process] which results in increased abundance of 3-Hydroxybutyric Acid, in Kidney (PMID 36851058)
- [Doxorubicin affects butyrate metabolic process] which results in increased abundance of 3-Hydroxybutyric Acid, in Heart (PMID 36100043)
- [Podophyllotoxin affects carboxylic acid metabolic process] which results in increased abundance of 3-Hydroxybutyric Acid, in Heart (PMID 39706312)
- [[Pyridostigmine Bromide co-treated with Permethrin] affects cellular lipid metabolic process] which results in decreased abundance of 3-Hydroxybutyric Acid, in Brain (PMID 27984134)
- 3-Hydroxybutyric Acid affects the reaction [ZFP36 protein affects the reaction [1-Methyl-4-phenylpyridinium results in decreased cellular metabolic process]], in Dopaminergic Neurons, Cell Line (PMID 36435477)
- 3-Hydroxybutyric Acid inhibits the reaction [1-Methyl-4-phenylpyridinium results in decreased cellular metabolic process], in Dopaminergic Neurons, Cell Line (PMID 36435477)
- Carnitine inhibits the reaction [[Olanzapine results in decreased fatty acid beta-oxidation] which results in decreased abundance of 3-Hydroxybutyric Acid], in Liver, Mitochondria (PMID 31437515)
- [Olanzapine results in decreased fatty acid beta-oxidation] which results in decreased abundance of 3-Hydroxybutyric Acid, in Liver, Mitochondria (PMID 31437515)
- [[Dietary Fats co-treated with IFNA2 protein alternative form] results in increased fatty acid oxidation] which results in increased abundance of 3-Hydroxybutyric Acid, in Plasma (PMID 31299271)
- 3-Hydroxybutyric Acid affects the reaction [ZFP36 protein affects the reaction [[1-Methyl-4-phenylpyridinium affects glutathione metabolic process] which results in decreased abundance of Glutathione]], in Dopaminergic Neurons, Cell Line (PMID 36435477)
- 3-Hydroxybutyric Acid inhibits the reaction [[1-Methyl-4-phenyl-1,2,3,6-tetrahydropyridine affects glutathione metabolic process] which results in decreased abundance of Glutathione], in Brain (PMID 36435477)
- 3-Hydroxybutyric Acid inhibits the reaction [[1-Methyl-4-phenylpyridinium affects glutathione metabolic process] which results in decreased abundance of Glutathione], in Dopaminergic Neurons, Cell Line (PMID 36435477)
- 3-Hydroxybutyric Acid affects the reaction [ZFP36 protein affects the reaction [[1-Methyl-4-phenylpyridinium affects iron import into cell] which results in increased import of Iron]], in Dopaminergic Neurons, Cell Line (PMID 36435477)
- 3-Hydroxybutyric Acid inhibits the reaction [[1-Methyl-4-phenylpyridinium affects iron import into cell] which results in increased import of Iron], in Dopaminergic Neurons, Cell Line (PMID 36435477)
- 3-Hydroxybutyric Acid results in decreased lipid catabolic process, in Adipocytes (PMID 15929991)
- 3-Hydroxybutyric Acid affects the reaction [ZFP36 protein affects the reaction [[1-Methyl-4-phenylpyridinium results in increased lipid oxidation] which results in increased abundance of Malondialdehyde]], in Dopaminergic Neurons, Cell Line (PMID 36435477)
- 3-Hydroxybutyric Acid inhibits the reaction [[1-Methyl-4-phenyl-1,2,3,6-tetrahydropyridine results in increased lipid oxidation] which results in increased abundance of Malondialdehyde], in Brain, Neurons (PMID 36435477)
- 3-Hydroxybutyric Acid inhibits the reaction [[1-Methyl-4-phenylpyridinium results in increased lipid oxidation] which results in increased abundance of Malondialdehyde], in Dopaminergic Neurons, Cell Line (PMID 36435477)
- 3-Hydroxybutyric Acid inhibits the reaction [1-Methyl-4-phenyl-1,2,3,6-tetrahydropyridine results in decreased locomotion involved in locomotory behavior] (PMID 36435477)
- 3-Hydroxybutyric Acid inhibits the reaction [1-Methyl-4-phenyl-1,2,3,6-tetrahydropyridine results in increased neuron apoptotic process], in Brain, Neurons (PMID 36435477)
- [perfluorooctane sulfonic acid affects regulation of glucose metabolic process] which results in increased abundance of 3-Hydroxybutyric Acid, in Liver (PMID 31926186)
- [Dietary Fats affects tricarboxylic acid cycle] which results in increased abundance of 3-Hydroxybutyric Acid, in Colon, Epithelium (PMID 29346762)
